Ortholog: peroxiredoxin
KEGG ortholog K23856
Symbol: GPX
EC: 1.11.1.24

Functional classification:
KEGG Orthology (KO) > Not Included in Pathway or Brite > Unclassified: metabolism > Enzymes with EC numbers
Enzymes > 1. Oxidoreductases > 1.11  Acting on a peroxide as acceptor > 1.11.1  Peroxidases > 1.11.1.24  thioredoxin-dependent peroxiredoxin

Genes in model organisms:
Saccharomyces cerevisiae (budding yeast): GPX2, HYR1, GPX1
Schizosaccharomyces pombe (fission yeast): gpx1

Cross-references:
COG: COG0386
GO: 0051920

References:
Ohdate T et al. Kinetics and redox regulation of Gpx1, an atypical 2-Cys peroxiredoxin, in Saccharomyces cerevisiae. FEMS Yeast Res 10:787-90 (2010) PMID:20572871 [EC:1.11.1.24 1.11.1.27]
Tanaka T et al. GPX2, encoding a phospholipid hydroperoxide glutathione peroxidase homologue, codes for an atypical 2-Cys peroxiredoxin in Saccharomyces cerevisiae. J Biol Chem 280:42078-87 (2005) doi:10.1074/jbc.M508622200
Delaunay A et al. A thiol peroxidase is an H2O2 receptor and redox-transducer in gene activation. Cell 111:471-81 (2002) doi:10.1016/S0092-8674(02)01048-6
